MNXR192483: reaction in the MetaNetX namespace

Reaction: 2-cyano-6-hydroxybenzothiazole + thioglycolate + Acceptor = firefly oxyluciferin + a reduced two electron carrier + H2O
Not balanced or not checked.
EC numbers: 3.12.1.M1

The same reaction in each source database:
- ModelSEED rxn42152: H2O + Oxidized Photinus luciferin + Donor-H2 = H+ + Thioglycolate + Acceptor + 2-cyano-6-hydroxybenzothiazole
